Reaction: Angiotensin II + H2O <=> Angiotensin (1-7) + L-Phenylalanine
KEGG reaction R09535

[Equation]
Angiotensin II + H2O <=> Angiotensin (1-7) + L-Phenylalanine

[Compounds]
H2O (C00001, H2O)
L-Phenylalanine (C00079, C9H11NO2)
Angiotensin II (C02135, C50H71N13O12)
Angiotensin (1-7) (C15850, C41H62N12O11)

[Substrate-product pairs]
L-Phenylalanine / Angiotensin II (RC00064)
Angiotensin II / Angiotensin (1-7) (RC02559)

[Enzymes]
angiotensin-converting enzyme 2 (EC 3.4.17.23)
